Thermodynamics of the reactions of crotonoyl-[acyl-carrier-protein] hydratase (EC 4.2.1.58), NIST TECRDB

(3R)-3-hydroxybutanoyl-[acyl-carrier protein](aq) = cis-but-2-enoyl-[acyl-carrier protein](aq) + H2O(l)
  Mizugaki M.; Weeks G.; Toomey R.E.; Wakil S.J.; J. Biol. Chem.; 243 3661 (1968). Method: enzymatic assay and spectrophotometry. Buffer: Tris (0.11 mol dm-3) + HCl.
  - K' 0.32, T 298.15 K, pH 8.5, rating C